# PAX2
Organism: Homo sapiens
Identifier: Q02962
Protein name: Paired box protein Pax-2

Regulation collected from pathway and interaction resources:
1. PAXIP1 (PAX-interacting protein 1) activates PAX2 [HPRD, Lit-BM-17, SIGNOR; PMID 10908331, 17925232]
2. LHX2 (LIM/homeobox protein Lhx2) activates PAX2 [SPIKE; PMID 19906857]
3. MAPK8 (Mitogen-activated protein kinase 8) activates PAX2 [CancerCellMap, HPRD, Kinexus, PhosphoPoint, SPIKE, Wang; PMID 11700324]
4. PAX6 (Paired box protein Pax-6) inhibits PAX2 [SPIKE; PMID 10354469]
5. PPM1B (Protein phosphatase 1B) inhibits PAX2 [SIGNOR; PMID 25631048]
6. SIX1 (Homeobox protein SIX1) activates PAX2 [SPIKE; PMID 17035528]
7. TLE4 (Transducin-like enhancer protein 4) inhibits PAX2 [SIGNOR; PMID 25631048]
8. WNT1 (Proto-oncogene Wnt-1) activates PAX2 [SPIKE; PMID 18495817]
9. Signalling regulators without a cited paper, each activates PAX2: POFUT1 [Cui2007, Wang]
10. WT1 (Wilms tumor protein) represses transcription of PAX2 [DoRothEA-A, ExTRI, NTNU.Curated, RegNetwork, SIGNOR, TRED, TRRUST, DoRothEA confidence A; PMID 19401348, 21378168, 7720589, 9738017, 9916932]
11. PAX6 (Paired box protein Pax-6) represses transcription of PAX2 [ExTRI, GEREDB, NTNU.Curated, Pavlidis2021; PMID 10804178, 11003833, 12721955]
12. DNMT1 (DNA (cytosine-5)-methyltransferase 1) induces transcription of PAX2 [ExTRI, NTNU.Curated; PMID 21378168]
13. YY1 (Transcriptional repressor protein YY1) induces transcription of PAX2 [ExTRI, GEREDB, NTNU.Curated, Pavlidis2021; PMID 15013809]
14. Transcription factors without a cited paper, each regulates transcription of PAX2: E2F1 [PAZAR, RegNetwork, TRED, DoRothEA confidence A]
15. Transcription factors without a cited paper, each represses transcription of PAX2: NR2E1 [TFe, DoRothEA confidence A]
16. Phosphorylation at Ser394 by MAPK8 [KEA; PMID 11700324]
17. Binding partners, no direction known: EYA1 [SPIKE; PMID 16916509]; ID2 [Cui2007, HPRD, NetPath, SPIKE, Wang; PMID 11134340]; MAPK8IP1 [CancerCellMap, Cui2007, HPRD, Wang; PMID 11700324]; PAX5 [Cui2007, Wang]; SMAD2 [Cui2007, Wang]; SMAD3 [Cui2007, Wang]; SMAD4 [Cui2007, Wang]

Intercellular roles and location: intracellular
SIGNOR pathways: Focal segmental glomerulosclerosis
NetPath pathways: Inhibitor of differentiation (ID); Wnt